# L-Ascorbate 6-phosphate
KEGG compound C16186

Properties
  Formula: C6H9O9P
  Exact mass: 255.9984
  Mol weight: 256.10

Reactions
  Protein N(pi)-phospho-L-histidine + Ascorbate <=> Protein histidine + L-Ascorbate 6-phosphate (R07671, EC 2.7.1.194)
  L-Ascorbate 6-phosphate + H2O <=> 3-Dehydro-L-gulonate 6-phosphate (R07677, EC 3.1.1.-)

Pathways
  Ascorbate and aldarate metabolism (map00053)
  Metabolic pathways (map01100)
  Microbial metabolism in diverse environments (map01120)
  Phosphotransferase system (PTS) (map02060)

Modules
  Ascorbate degradation, ascorbate => D-xylulose-5P (M00550)

Cross-references
  PubChem: 47205494
  ChEBI: 80368
  NIKKAJI: J1.517.171E
